Galactose metabolism in Yersinia pestis bv. Antiqua (strain Angola)

Class: Carbohydrate metabolism

Member: Galactokinase, gene galK (YpAngola_A1411), UniProt A9R3B5, EC 2.7.1.6
  alpha-D-galactose + ATP = alpha-D-galactose 1-phosphate + ADP + H(+) [RHEA:13553]
  Location: Cytoplasm
  Evidence for the pathway: by sequence model
